# SLIT2
Type: protein
Organism: Homo sapiens
Identifier: O94813
Protein name: Slit homolog 2 protein

Targets:
1. SLIT2 up-regulates GPC1 by binding. PMID 10364234
2. SLIT2 up-regulates ROBO (protein family) by binding. PMID 16226035
3. SLIT2 up-regulates the activity of ROBO2 by binding. PMID 16226035
4. SLIT2 up-regulates the activity of ROBO3 by binding. PMID 16226035
5. SLIT2 up-regulates ROBO4 by binding. PMID 12941633